Organism: Stenotrophomonas maltophilia (strain K279a)

Sub-pathway: N-acetyl-alpha-D-glucosamine 1-phosphate from alpha-D-glucosamine 6-phosphate (route II)
Step 2 of 2: Bifunctional protein GlmU, gene glmU (Smlt4108), UniProt B2FHY5, EC 2.7.7.23, 2.3.1.157
  alpha-D-glucosamine 1-phosphate + acetyl-CoA = N-acetyl-alpha-D-glucosamine 1-phosphate + CoA + H(+) [RHEA:13725]
  N-acetyl-alpha-D-glucosamine 1-phosphate + UTP + H(+) = UDP-N-acetyl-alpha-D-glucosamine + diphosphate [RHEA:13509]
  Cofactors: Mg(2+)
  Location: Cytoplasm
  Function: Catalyzes the last two sequential reactions in the de novo biosynthetic pathway for UDP-N-acetylglucosamine (UDP-GlcNAc). The C-terminal domain catalyzes the transfer of acetyl group from acetyl coenzyme A to glucosamine-1-phosphate (GlcN-1-P) to produce N-acetylglucosamine-1-phosphate (GlcNAc-1-P), which is converted into UDP-GlcNAc by the transfer of uridine 5-monophosphate (from uridine 5-triphosphate), a reaction catalyzed by the N-terminal domain.
  Evidence for the pathway: by sequence model

Sub-pathway: UDP-N-acetyl-alpha-D-glucosamine from N-acetyl-alpha-D-glucosamine 1-phosphate
Step 1 of 1: Bifunctional protein GlmU, gene glmU (Smlt4108), UniProt B2FHY5, EC 2.7.7.23, 2.3.1.157
  alpha-D-glucosamine 1-phosphate + acetyl-CoA = N-acetyl-alpha-D-glucosamine 1-phosphate + CoA + H(+) [RHEA:13725]
  N-acetyl-alpha-D-glucosamine 1-phosphate + UTP + H(+) = UDP-N-acetyl-alpha-D-glucosamine + diphosphate [RHEA:13509]
  Cofactors: Mg(2+)
  Location: Cytoplasm
  Evidence for the pathway: by sequence model

Pathway: UDP-N-acetyl-alpha-D-glucosamine biosynthesis (nucleotide-sugar biosynthesis) in Stenotrophomonas maltophilia (strain K279a).
